A biochemical reaction

[Equation]
N-Methylhistamine + H2O + Oxygen <=> Methylimidazole acetaldehyde + Ammonia + Hydrogen peroxide

[Compounds]
* H2O (C00001, H2O)
* Oxygen (C00007, O2)
* Ammonia (C00014, NH3)
* Hydrogen peroxide (C00027, H2O2)
* N-Methylhistamine (C05127, C6H11N3)
* Methylimidazole acetaldehyde (C05827, C6H8N2O)

[Substrate-product pairs]
* N-Methylhistamine / Methylimidazole acetaldehyde (RC00062)
* Oxygen / Hydrogen peroxide (RC02755)

[Pathways]
* Histidine metabolism (map00340)
* Metabolic pathways (map01100)

This reaction is N-methylhistamine:oxygen oxidoreductase (deaminating).
KEGG reaction R04674

[Enzymes]
* diamine oxidase (EC 1.4.3.22)
* monoamine oxidase (EC 1.4.3.4)

[Orthologs]
* monoamine oxidase (MAO, aofH, K00274): human MAOA, MAOB
* diamine oxidase (AOC1, ABP1, K11182): human AOC1

[Cross-references]
* RHEA: 78370
